Organism: Homo sapiens
EC: 2.4.1.17

Reactions catalysed:
Morphine + Uridine diphosphate glucuronic acid => Morphine-6-glucuronide + Uridine 5'-diphosphate
Acetaminophen + Uridine diphosphate glucuronic acid => Acetaminophen glucuronide + Uridine 5'-diphosphate
4-Hydroxytamoxifen + Uridine diphosphate glucuronic acid => 4-Hydroxytamoxifen-O-glucuronide + Uridine 5'-diphosphate
Valproic acid + Uridine diphosphate glucuronic acid => Valproic acid glucuronide + Uridine 5'-diphosphate

Function:
UDPGTs are of major importance in the conjugation and subsequent elimination of potentially toxic xenobiotics and endogenous compounds. This isozyme displays activity toward several classes of xenobiotic substrates, including simple phenolic compounds, 7-hydroxylated coumarins, flavonoids, anthraquinones, and certain drugs and their hydroxylated metabolites. It also catalyzes the glucuronidation of endogenous estrogens and androgens.

Enzyme or complex: UDP-glucuronosyltransferase 2B15 (UGT2B15, UniProt P54855)